Organism: Pseudomonas aeruginosa PAO1
Location: Periplasmic
General function: metabolic process, oxidation-reduction process
Specific function: oxidoreductase activity

Protein: probable oxidoreductase (PA0237)